glycyl-L-asparagine(out) + ATP + H2O = glycyl-L-asparagine(in) + ADP + phosphate + H(+)
Rhea reaction RHEA:37303

Participants:
- glycyl-L-asparagine [Gly-Asn zwitterion] (outside): CHEBI:74391; formula C6H11N3O4, charge 0; SMILES NC(=O)C[C@H](NC(=O)C[NH3+])C(=O)[O-]
- ATP [ATP(4−)]: CHEBI:30616; formula C10H12N5O13P3, charge -4; SMILES Nc1ncnc2c1ncn2[C@@H]1O[C@H](COP(=O)([O-])OP(=O)([O-])OP(=O)([O-])[O-])[C@@H](O)[C@H]1O
- H2O [water]: CHEBI:15377; formula H2O, charge 0; SMILES O
- glycyl-L-asparagine [Gly-Asn zwitterion] (inside): CHEBI:74391; formula C6H11N3O4, charge 0; SMILES NC(=O)C[C@H](NC(=O)C[NH3+])C(=O)[O-]
- ADP [ADP(3−)]: CHEBI:456216; formula C10H12N5O10P2, charge -3; SMILES Nc1ncnc2c1ncn2[C@@H]1O[C@H](COP(=O)([O-])OP(=O)([O-])[O-])[C@@H](O)[C@H]1O
- phosphate [hydrogenphosphate]: CHEBI:43474; formula HO4P, charge -2; SMILES O=P([O-])([O-])O
- H(+) [hydron]: CHEBI:15378; formula H, charge 1; SMILES [H+]
Reaction SMILES (left to right): NC(=O)C[C@H](NC(=O)C[NH3+])C(=O)[O-].NC1=NC=NC2=C1N=CN2[C@@H]1O[C@H](COP(=O)([O-])OP(=O)([O-])OP(=O)([O-])[O-])[C@@H](O)[C@H]1O.[H]O[H]>>NC(=O)C[C@H](NC(=O)C[NH3+])C(=O)[O-].NC1=NC=NC2=C1N=CN2[C@@H]1O[C@H](COP(=O)([O-])OP(=O)([O-])[O-])[C@@H](O)[C@H]1O.O=P([O-])([O-])O.[H+]
Status: approved, transport across a membrane, chemically balanced.

Literature: PMID:18667554
